Organism: Synechococcus elongatus (strain ATCC 33912 / PCC 7942 / FACHB-805) (Anacystis nidulans R2)

Sub-pathway: L-methionine from S-methyl-5-thio-alpha-D-ribose 1-phosphate
Step 1 of 6: Methylthioribose-1-phosphate isomerase, gene mtnA (Synpcc7942_1992), UniProt Q31LP7, EC 5.3.1.23
  5-(methylsulfanyl)-alpha-D-ribose 1-phosphate = 5-(methylsulfanyl)-D-ribulose 1-phosphate [RHEA:19989]
  Evidence for the pathway: by sequence model
Step 3 of 6: Enolase-phosphatase E1, gene mtnC (Synpcc7942_1994), UniProt Q31LP5, EC 3.1.3.77
  5-methylsulfanyl-2,3-dioxopentyl phosphate + H2O = 1,2-dihydroxy-5-(methylsulfanyl)pent-1-en-3-one + phosphate [RHEA:21700]
  Cofactors: Mg(2+)
  Function: Bifunctional enzyme that catalyzes the enolization of 2,3-diketo-5-methylthiopentyl-1-phosphate (DK-MTP-1-P) into the intermediate 2-hydroxy-3-keto-5-methylthiopentenyl-1-phosphate (HK-MTPenyl-1-P), which is then dephosphorylated to form the acireductone 1,2-dihydroxy-3-keto-5-methylthiopentene (DHK-MTPene).
  Evidence for the pathway: by sequence model
Step 4 of 6: Enolase-phosphatase E1, gene mtnC (Synpcc7942_1994), UniProt Q31LP5, EC 3.1.3.77
  5-methylsulfanyl-2,3-dioxopentyl phosphate + H2O = 1,2-dihydroxy-5-(methylsulfanyl)pent-1-en-3-one + phosphate [RHEA:21700]
  Cofactors: Mg(2+)
  Function: Bifunctional enzyme that catalyzes the enolization of 2,3-diketo-5-methylthiopentyl-1-phosphate (DK-MTP-1-P) into the intermediate 2-hydroxy-3-keto-5-methylthiopentenyl-1-phosphate (HK-MTPenyl-1-P), which is then dephosphorylated to form the acireductone 1,2-dihydroxy-3-keto-5-methylthiopentene (DHK-MTPene).
  Evidence for the pathway: by sequence model
Step 5 of 6: Acireductone dioxygenase, gene mtnD (Synpcc7942_0608), UniProt Q31QM9, EC 1.13.11.54, 1.13.11.53
  1,2-dihydroxy-5-(methylsulfanyl)pent-1-en-3-one + O2 = 3-(methylsulfanyl)propanoate + CO + formate + 2 H(+) [RHEA:14161]
  1,2-dihydroxy-5-(methylsulfanyl)pent-1-en-3-one + O2 = 4-methylsulfanyl-2-oxobutanoate + formate + 2 H(+) [RHEA:24504]
  Cofactors: Fe(2+), Ni(2+)
  Function: Catalyzes 2 different reactions between oxygen and the acireductone 1,2-dihydroxy-3-keto-5-methylthiopentene (DHK-MTPene) depending upon the metal bound in the active site. Fe-containing acireductone dioxygenase (Fe-ARD) produces formate and 2-keto-4-methylthiobutyrate (KMTB), the alpha-ketoacid precursor of methionine in the methionine recycle pathway. Ni-containing acireductone dioxygenase (Ni-ARD) produces methylthiopropionate, carbon monoxide and formate, and does not lie on the methionine recycle pathway.
  Evidence for the pathway: by sequence model

Pathway: L-methionine biosynthesis via salvage pathway (amino-acid biosynthesis) in Synechococcus elongatus (strain ATCC 33912 / PCC 7942 / FACHB-805) (Anacystis nidulans R2).
